Curated chemical-gene interactions, Comparative Toxicogenomics Database
Organism: Mus musculus

Effects on cell and tissue processes:
- [Heroin affects vitamin E metabolic process] which results in decreased abundance of the compound, in Liver (PMID 36502556)

Compound: Danazol (MeSH D003613)
